AXIN1+phosphate (Axin-1, AXIN1, UniProt O15169)

Organism: Homo sapiens
Cofactors: Phosphate

Function:
Component of the beta-catenin destruction complex required for regulating CTNNB1 levels through phosphorylation and ubiquitination, and modulating Wnt-signaling. Controls dorsoventral patterning via two opposing effects; down-regulates CTNNB1 to inhibit the Wnt signaling pathway and ventralize embryos, but also dorsalizes embryos by activating a Wnt-independent JNK signaling pathway. In Wnt signaling, probably facilitates the phosphorylation of CTNNB1 and APC by GSK3B. Likely to function as a tumor suppressor. Facilitates the phosphorylation of TP53 by HIPK2 upon ultraviolet irradiation. Enhances TGF-beta signaling by recruiting the RNF111 E3 ubiquitin ligase and promoting the degradation of inhibitory SMAD7. Also component of the AXIN1-HIPK2-TP53 complex which controls cell growth, apoptosis and development.

Reactions it takes part in:
[Glycogen synthase kinase-3 beta (GSK3B):p] + AXIN1+APC+CTNNB1 Complex => [AXIN1+phosphate:APC+phosphate:CTNNB1+phosphate]
[AXIN1+phosphate:APC+phosphate:CTNNB1+phosphate] => AXIN1+phosphate + CTNNB1+phosphate
[AXIN1+phosphate:APC+phosphate:CTNNB1+phosphate] + CTNNB1+phosphate => 
PPP2CA + [AXIN1+phosphate:APC+phosphate:CTNNB1+phosphate] => AXIN1+phosphate + CTNNB1+phosphate
[AXIN1+phosphate:APC+phosphate:CTNNB1+phosphate] + CTNNB1+phosphate + F-box/WD repeat-containing protein 1A (BTRC) => [CTNNB1+phosphate:F-box/WD repeat-containing protein 1A (BTRC)]